MNXR192165: 3Alpha, 7Alpha-Dihydroxy-5Beta-Cholestan-26-Al:NAD+ Oxidoreductase Bile Acid Biosynthesis

Reaction: NADH + 3alpha,7alpha-dihydroxy-5beta-cholestan-26-oic acid + H(+) = (25R)-3alpha,7alpha-dihydroxy-5beta-cholestan-26-al + NAD(+) + H2O
Mass and charge balanced.

The same reaction in each source database:
- BiGG r0688 (3Alpha, 7Alpha-Dihydroxy-5Beta-Cholestan-26-Al:NAD+ Oxidoreductase Bile Acid Biosynthesis): 2 H+ + Nicotinamide adenine dinucleotide - reduced + 3alpha,7alpha-Dihydroxy-5beta-cholestanate = H2O H2O + Nicotinamide adenine dinucleotide + 3alpha,7alpha-Dihydroxy-5beta-cholestan-26-al
